Pyrimidine metabolism (deoxyribonucleotide phosphorylation) in Acetobacter pomorum
Subsystem of Ankrah2021 - Genome scale metabolic model of Drosophila gut microbe Acetobacter pomorum (BioModels MODEL2002040003), a genome-scale metabolic model of Acetobacter pomorum. It holds 2 reactions and 3 genes.

1. Ribonucleoside-diphosphate reductase (CDP) (RNDR3), EC 1.17.4.1
   CDP + Reduced thioredoxin → dCDP + H2O + Oxidized thioredoxin  (cytoplasm)
   Genes: ApDm4_0761 or ApDm4_0762

2. Cytidylate kinase (dCMP) (CYTK2), EC 2.7.4.14
   ADP + dCDP ⇌ ATP + dCMP  (cytoplasm)
   Genes: ApDm4_0101